Curated chemical-gene interactions, Comparative Toxicogenomics Database
Organism: Xenopus laevis

The compound results in increased expression of mRNA:
- AHR1A, AHR1B, AHRR (PMID 18385208)
- CYP1A1.S, KLF9.L, UGT1A6.S (PMID 29294139)

The compound results in increased expression of protein:
- CYP1A1 (PMID 12657491)

Interactions in context:
- AHRR protein inhibits the reaction [the compound results in increased expression of AHR1A mRNA] (PMID 18385208)
- the compound binds to and results in increased activity of AHR1A protein (PMID 15958654)
- AHRR protein inhibits the reaction [the compound results in increased expression of AHR1B mRNA] (PMID 18385208)
- the compound binds to and results in increased activity of AHR1B protein (PMID 15958654)
- Triiodothyronine promotes the reaction [the compound results in increased expression of CYP1A1.S mRNA] (PMID 29294139)
- [Corticosterone co-treated with the compound] results in increased expression of KLF9.L mRNA (PMID 35172007)
- the compound promotes the reaction [Triiodothyronine results in increased expression of KLF9.L mRNA] (PMID 29294139)
- [Triiodothyronine co-treated with the compound co-treated with Corticosterone] results in increased expression of KLF9.L mRNA (PMID 35172007)
- [Triiodothyronine co-treated with the compound] results in increased expression of KLF9.L mRNA (PMID 35172007)
- the compound promotes the reaction [Triiodothyronine results in increased expression of THRB.L mRNA] (PMID 29294139)
- the compound promotes the reaction [Triiodothyronine results in increased expression of THRB.S mRNA] (PMID 29294139)
- Triiodothyronine promotes the reaction [the compound results in increased expression of UGT1A6.S mRNA] (PMID 29294139)

Effects on cell and tissue processes:
- the compound inhibits the reaction [Triiodothyronine results in increased post-embryonic hindlimb morphogenesis], in Hindlimb (PMID 29294139)

Compound: Tetrachlorodibenzodioxin (MeSH D013749)
